Hydroxytestosterones
organism not stated, Comparative Toxicogenomics Database, MeSH D006915

Hydroxytestosterones results in increased activity of protein:
- AHR (PMID 22120849)

Interactions in context:
- benzo(b)fluorene inhibits the reaction [Hydroxytestosterones results in increased activity of AHR protein] (PMID 22120849)
- retene inhibits the reaction [Hydroxytestosterones results in increased activity of AHR protein] (PMID 22120849)
